Reaction: H2O + L-Cysteine <-> Pyruvate + NH3 + Hydrogen sulfide (SABIO-RK)

Arabidopsis thaliana: cystathionine gamma-lyase (EC 4.4.1.1), DES1 (F4K5T2). Source: An O-acetylserine(thiol)lyase homolog with L-cysteine desulfhydrase activity regulates cysteine homeostasis in Arabidopsis (PMID 19955263).
  - H2O + L-Cysteine => Pyruvate + NH3 + Hydrogen sulfide; cofactor Pyridoxal phosphate; rate law Michaelis-Menten; recombinant; pH 8, 37 °C; Vmax 6.667e-07 ± 5e-08 mol s^-1 g^-1, Km(L-Cysteine) 0.0004 ± 0.0001 M, kcat/Km(L-Cysteine) 58.33 M^-1 s^-1, concentration(L-Cysteine) 3e-05 to 0.002 M
Bacillus sp.: dimethylpropiothetin dethiomethylase (EC 4.4.1.3). Source: Thermostable S-alkylcysteine alpha, beta-lyase from a thermophile: purification and properties (PMID 1368609).
  - H2O + L-Cysteine => Pyruvate + NH3 + Hydrogen sulfide; cofactor Pyridoxal phosphate; pH 9.5, 50 °C; Km(L-Cysteine) 0.0048 M, Vmax 0.03833 mol s^-1 g^-1, concentration(L-Cysteine) 0 to 0.04 M, Vmax/Km(L-Cysteine) 8 l g^-1 s^-1, concentration(Pyridoxal phosphate) 1e-05 M
Entamoeba histolytica: methionine gamma-lyase (EC 4.4.1.11).
  - L-Cysteine + H2O => Hydrogen sulfide + NH3 + Pyruvate; recombinant; pH 6.8, 36 °C; Vmax 2.1e-05 ± 1.35e-05 mol s^-1 g^-1, Km(L-Cysteine) 0.0023 ± 0.0001 M, concentration(L-Cysteine) 0.0002 to 0.01 M
Homo sapiens: cystathionine gamma-lyase (EC 4.4.1.1).
  - L-Cysteine + H2O => Pyruvate + NH3 + Hydrogen sulfide; rate law Hill Cooperativity; recombinant; 37 °C; Hill constant(L-Cysteine) 0.00275 M, Hill coefficient(L-Cysteine) 2.6, concentration(unknown compound) 0.00333 mg/ml, kcat 0.4 s^-1, kcat/S_half(L-Cysteine) 150 M^-1 s^-1, concentration(L-Cysteine) 0.00075 to 0.0035 M, Vmax 2.333e-06 mol s^-1 g^-1
Homo sapiens: cystathionine gamma-lyase (EC 4.4.1.1), CTH (P32929). Source: Kinetic properties of polymorphic variants and pathogenic mutants in human cystathionine gamma-lyase (PMID 18476726).
  - H2O + L-Cysteine => Hydrogen sulfide + Pyruvate + NH3; cofactor Pyridoxal phosphate; recombinant; pH 7, 37 °C; concentration(unknown compound) 0.02 mg/ml, concentration(Pyridoxal phosphate) 4.9e-05 M, Vmax 1.5e-05 ± 1.667e-06 mol s^-1 g^-1, kcat/Km(L-Cysteine) 190 M^-1 s^-1, Km(L-Cysteine) 0.0035 ± 0.0012 M, kcat 0.67 ± 0.07 s^-1
  - H2O + L-Cysteine => Hydrogen sulfide + Pyruvate + NH3; cofactor Pyridoxal phosphate; recombinant; pH 7, 37 °C; Km(L-Cysteine) 0.0034 ± 0.0014 M, kcat 0.67 ± 0.07 s^-1, kcat/Km(L-Cysteine) 200 M^-1 s^-1, concentration(unknown compound) 0.02 mg/ml, concentration(Pyridoxal phosphate) 4.9e-05 M, Vmax 1.5e-05 ± 1.667e-06 mol s^-1 g^-1
  - L-Cysteine + H2O => Hydrogen sulfide + Pyruvate + NH3; cofactor Pyridoxal phosphate
Homo sapiens: cystathionine gamma-lyase (EC 4.4.1.1), CTH (P32929). Source: H2S biogenesis by human cystathionine gamma-lyase leads to the novel sulfur metabolites lanthionine and homolanthionine and is responsive to the grade of hyperhomocysteinemia (PMID 19261609).
  - L-Cysteine + H2O => NH3 + Pyruvate + Hydrogen sulfide; rate law Substrate inhibition; recombinant; pH 7.4, 37 °C; Ki(L-Cysteine) 0.032 ± 0.0095 M, Vmax 7e-06 ± 1.167e-06 mol s^-1 g^-1, kcat/Km(L-Cysteine) 80 M^-1 s^-1, Km(L-Cysteine) 0.0037 ± 0.0011 M, kcat 0.31 s^-1, concentration(unknown compound) 0.02 mg/ml, concentration(L-Cysteine) 0.00074 to 0.111 M
  - L-Cysteine + H2O => NH3 + Pyruvate + Hydrogen sulfide; rate law Substrate inhibition; recombinant; pH 7.4, 37 °C; concentration(unknown compound) 0.02 mg/ml, Ki(L-Cysteine) 0.033 ± 0.008 M, kcat/Km(L-Cysteine) 270 M^-1 s^-1, concentration(L-Cysteine) 0.00074 to 0.111 M, kcat 0.47 s^-1, Km(L-Cysteine) 0.0017 ± 0.0007 M, Vmax 1e-05 ± 1.667e-06 mol s^-1 g^-1
  - L-Cysteine + H2O => Hydrogen sulfide + Pyruvate + NH3; recombinant; pH 7.4, 37 °C; concentration(unknown compound) 0.02 mg/ml, Vmax 2e-05 ± 5e-06 mol s^-1 g^-1, concentration(L-Cysteine) 0.00074 to 0.111 M, kcat/Km(L-Cysteine) 260 M^-1 s^-1, Hill coefficient(L-Cysteine) 3 ± 1, Km(L-Cysteine) 0.033 ± 0.008 M, kcat 0.85 s^-1
Nicotiana tabacum: L-cysteine desulfidase (EC 4.4.1.28). Source: Cysteine metabolism in cultured tobacco cells (PMID 16661132).
  - H2O + L-Cysteine => NH3 + Hydrogen sulfide + Pyruvate; tissue XD line; rate law Michaelis-Menten; pH 8, 30 °C; Vmax 8.333e-09 mol s^-1 g^-1, concentration(L-Cysteine) 0 to 0.0002 M, Km(L-Cysteine) 0.0002 M
Streptococcus anginosus: cystathionine gamma-lyase (EC 4.4.1.1), lcd (Q8L0M8). Source: lcd from Streptococcus anginosus encodes a C-S lyase with alpha,beta-elimination activity that degrades L-cysteine (PMID 12480900).
  - L-Cysteine + H2O => NH3 + Pyruvate + Hydrogen sulfide; cofactor Pyridoxal phosphate; rate law Michaelis-Menten; recombinant; pH 8, 37 °C; Km(L-Cysteine) 0.00062 M, concentration(Pyridoxal phosphate) 1e-05 M, Vmax 0.002717 mol s^-1 g^-1, concentration(unknown compound) 0.000223 mg/ml
Streptococcus anginosus: dimethylpropiothetin dethiomethylase (EC 4.4.1.3), lcd (Q8L0M8). Source: Differences in the betaC-S lyase activities of viridans group streptococci (PMID 12480520).
  - L-Cysteine + H2O => Pyruvate + Hydrogen sulfide + NH3; rate law Michaelis-Menten; recombinant; pH 7.6, 37 °C; Vmax 0.0003233 mol s^-1 g^-1, concentration(unknown compound) 8e-05 mg/ml, concentration(L-Cysteine) 0 to 0.002 M, Km(L-Cysteine) 0.00088 M
Streptococcus gordonii: dimethylpropiothetin dethiomethylase (EC 4.4.1.3), lcd (Q8G9F6). Source: Differences in the betaC-S lyase activities of viridans group streptococci (PMID 12480520).
  - H2O + L-Cysteine => NH3 + Hydrogen sulfide + Pyruvate; rate law Michaelis-Menten; recombinant; pH 7.6, 37 °C; Km(L-Cysteine) 0.00068 M, concentration(L-Cysteine) 0 to 0.002 M, concentration(unknown compound) 8e-05 mg/ml, Vmax 2.85e-05 mol s^-1 g^-1
Streptococcus mutans: dimethylpropiothetin dethiomethylase (EC 4.4.1.3). Source: Differences in the betaC-S lyase activities of viridans group streptococci (PMID 12480520).
  - H2O + L-Cysteine => NH3 + Hydrogen sulfide + Pyruvate; rate law Michaelis-Menten; recombinant; pH 7.6, 37 °C; concentration(unknown compound) 8e-05 mg/ml, Km(L-Cysteine) 0.00246 M, concentration(L-Cysteine) 0 to 0.002 M, Vmax 9.217e-05 mol s^-1 g^-1
Streptococcus oralis: dimethylpropiothetin dethiomethylase (EC 4.4.1.3), lcd (Q8G9F7). Source: Differences in the betaC-S lyase activities of viridans group streptococci (PMID 12480520).
  - H2O + L-Cysteine => NH3 + Pyruvate + Hydrogen sulfide; rate law Michaelis-Menten; recombinant; pH 7.6, 37 °C; concentration(unknown compound) 8e-05 mg/ml, Km(L-Cysteine) 0.00108 M, concentration(L-Cysteine) 0 to 0.002 M, Vmax 4.05e-05 mol s^-1 g^-1
Streptococcus salivarius: dimethylpropiothetin dethiomethylase (EC 4.4.1.3).
  - H2O + L-Cysteine => Pyruvate + Hydrogen sulfide + NH3; rate law Michaelis-Menten; recombinant; pH 7.6, 37 °C; Vmax 7.217e-05 mol s^-1 g^-1, concentration(L-Cysteine) 0 to 0.002 M, Km(L-Cysteine) 0.00116 M, concentration(unknown compound) 8e-05 mg/ml
Streptococcus sobrinus: dimethylpropiothetin dethiomethylase (EC 4.4.1.3), lcd (Q8G9F5). Source: Differences in the betaC-S lyase activities of viridans group streptococci (PMID 12480520).
  - L-Cysteine + H2O => Hydrogen sulfide + Pyruvate + NH3; rate law Michaelis-Menten; recombinant; pH 7.6, 37 °C; concentration(L-Cysteine) 0 to 0.002 M, Km(L-Cysteine) 0.00075 M, Vmax 2.067e-05 mol s^-1 g^-1, concentration(unknown compound) 8e-05 mg/ml
Synechocystis sp.: dimethylpropiothetin dethiomethylase (EC 4.4.1.3), Q9ZHG9. Source: Evidence for cysteine persulfide as reaction product of L-Cyst(e)ine C-S-lyase (C-DES) from Synechocystis. Analyses using cystine analogues and recombinant C-DES (PMID 9867829).
  - L-Cysteine + H2O => NH3 + Pyruvate + Hydrogen sulfide; recombinant; pH 7.3, 30 °C; concentration(unknown compound) 0.003 to 0.02 mg/ml, concentration(L-Cysteine) 0.002 M, kcat 0.15 s^-1
Treponema denticola: cystathionine gamma-lyase (EC 4.4.1.1), megL (Q73KL7). Source: Lysine 238 is an essential residue for alpha,beta-elimination catalyzed by Treponema denticola cystalysin (PMID 12882978).
  - L-Cysteine + H2O => NH3 + Hydrogen sulfide + Pyruvate
  - L-Cysteine + H2O => NH3 + Pyruvate + Hydrogen sulfide
  values for mutant K238R (238Lys->Arg), pH 7.4, 25.0 °C: Km(L-Cysteine) 0.0006 M, kcat(L-Cysteine) 0.01867 s^-1